PRKAG3 (protein kinase, AMP-activated, gamma 3 non-catalytic subunit)
Signalling relations curated in SPIKE. Organism: Homo sapiens.

- Member of: AMPK (complex)